Compound: Dihydrogenistein
KEGG compound C14458
Also called: 4',5,7-Trihydroxyisoflavan-4-one

## Properties
  Formula: C15H12O5
  Exact mass: 272.0685
  Mol weight: 272.25

## Reactions
  Genistein <=> Dihydrogenistein (R13061)
  Dihydrogenistein <=> 6'-Hydroxy-O-desmethylangolensin (R13062)

## Pathways
  Degradation of flavonoids (map00946)

## Classification
  Lipids > PK  Polyketides > PK12 Flavonoids > PK1205 Isoflavonoids

## Cross-references
  PubChem: 17395458
  NIKKAJI: J710.918K
